YtrA regulon
Anoxybacillus flavithermus WK1, RegPrecise 3

Biological process: Ramoplanin resistance
Effector: Ramoplanin
Regulator family: GntR/Others
Regulator locus tag: Aflv_1397
Regulog: YtrA - Bacillales
Regulator type: Transcription factor
Regulation mode: repressor
Size: 3 genes in 1 operons
Method: comparative genomics reconstruction; positions are relative to the first gene's start codon

Regulated operons:
Operon ytrA-ytrB-ytrC
  Site: CGTATTATTTAATATAATACA at -60 (score 6.1)
  ytrA (Aflv_1397): Transcriptional regulator, GntR family
  ytrB (Aflv_1398): ABC-type multidrug transport system, ATPase component
  ytrC (Aflv_1399): ABC-type multidrug transport system, permease component
